HLA-DMA
Organism: Homo sapiens
Identifier: P28067
Protein name: HLA class II histocompatibility antigen, DM alpha chain

Regulation collected from pathway and interaction resources:
- CIITA (MHC class II transactivator) induces transcription of HLA-DMA [SIGNOR, TRRUST; PMID 7495736, 9300700]
- RFX5 (DNA-binding protein RFX5) induces transcription of HLA-DMA [ARACNe-GTEx, ENCODE-distal, ENCODE-proximal, KEGG, TRRUST, DoRothEA confidence A; PMID 11258423, 7495736]
- RFXANK (DNA-binding protein RFXANK) induces transcription of HLA-DMA [TRRUST; PMID 11258423]
- RFXAP (Regulatory factor X-associated protein) induces transcription of HLA-DMA [TRRUST; PMID 11258423]
- Transcription factors without a cited paper, each regulates transcription of HLA-DMA: STAT1 [KEGG, PAZAR, DoRothEA confidence A]
- Binding partners, no direction known: HLA-DMB [DIP, HINT, HPRD, IntAct, Macrophage, SPIKE; PMID 9768757, 16547258, 21131964, 23222639, 23260142, 8139690, 8574855, 11606727, 14966190]; HLA-DOA [HINT, HPRD, Macrophage; PMID 23222639, 9311912, 14966190]; HLA-DRA [HINT, HPRD, InnateDB, Macrophage; PMID 21131964, 23260142, 11070170, 8574855, 9371817, 14966190]; HLA-DRB1 [HINT, HPRD, InnateDB, Lit-BM-17, Macrophage; PMID 21131964, 23260142, 11070170, 14966190]

Intercellular roles and location: cell surface, cell surface ligand, extracellular, intracellular, ligand, plasma membrane transmembrane, transmembrane, transmembrane predicted